Candidate Homo sapiens genes, from OCR of the figure and alias matching: BDNF, NTRK2, MAGED1, ATF2, CREB5, CREB3, CREB3L3, ATF1, CREB1, CREM, CREB3L2, CREB3L1, CREB3L4, BEX3

Caption: The schematic presentation indicates the suggested mechanisms by which SSd induces cognitive dysfunction through inhibiting the survival of hippocampal NPCs. This neural damage is through the activation of p75NTR cell death signaling and inhibition of TrkB signaling, engaged by disordered BDNF pathway dependent on the dysregulation of cellular Ca2+ homeostasis
Paper: Saikosaponin‐d impedes hippocampal neurogenesis and causes cognitive deficits by inhibiting the survival of neural stem/progenitor cells via neurotrophin receptor signaling in mice. Tingting Qin, et al. Clin Transl Med. 2020 Dec;10(8):e243. PMC7752162, F8
Pathway figure: Schematic presentation indicates the suggested mechanisms by which SSd induces cognitive dysfunction through inhibiting the survival of hippocampal NPCs
